Beta-nerve growth factor (gene NGF, UniProt P01138, HMDBP02581, locus 1p13.1); also called Beta-NGF

Organism: Homo sapiens
Type: enzyme
Location: Secreted
General function: Involved in receptor binding
Specific function: Nerve growth factor is important for the development and maintenance of the sympathetic and sensory nervous systems. It stimulates division and differentiation of sympathetic and embryonic sensory neurons
Domains: NGF (PF00243)

Associated metabolites
Clenbuterol (PMID 10403429, 10525174, 10637819, 11146120, 11221812); lysophosphatidylinositol

Gene Ontology
Function: protein binding; receptor binding; binding

References
PMID 15489334, PMID 16710414, PMID 17081983, PMID 10391209, PMID 15014171, PMID 10490030, PMID 2025430, PMID 6688123, PMID 6327169, PMID 2374737, PMID 10322959, PMID 14976160